SynGO synapse annotation of Ddn
Organism: Rattus norvegicus
Type: Gene Ontology causal activity model
Rationale: "Transmission electron microscopy confirmed dendrin immunoreactivity in the dorsal horn neurons of the SC from M-SH-C rats, by using immunogold staining. As expected, gold particles were found in the postsynaptic area as well as in the neuronal soma and nucleus. It seems that the immunoreaction was distributed randomly throughout the neuronal soma and nucleus. Although less numerous, the gold particles were found in the presynaptic area and axon terminals confirming the immunoreactivity for dendrin in these areas as well. The immunoreaction in these areas usually was distributed near the presynaptic membrane close to synaptic vesicles and mitochondria (Fig. 7)". Experimental description: Result section: "Transmission electron microscopy confirmed dendrin immunoreactivity in the dorsal horn neurons of the SC from M-SH-C rats, by using immunogold staining." antibody; anti-dendrin antibody (1:500, AB15299-I, EMD Millipore, Temecula, USA)
Gene products: Ddn

Annotated activities:
1. activity of Ddn [electron microscopy, immunodetection assay: PMID 33524899]
   occurs in: presynapse (part of spinal cord) [PMID 33524899]